Pathway figure: Identification of a Novel Calcium-Dependent Link Between NAD+ and Glucose Deprivation-Induced Increases in Protein O-GlcNAcylation and ER Stress
Paper: The Identification of a Novel Calcium-Dependent Link Between NAD+ and Glucose Deprivation-Induced Increases in Protein O-GlcNAcylation and ER Stress. Luyun Zou, et al. Front Mol Biosci. 2021;8:780865. PMC8691773, F6
Automatic matches of the figure's words to Mus musculus gene names (unchecked): Caf, Trpm2, Ogt, Oga

Caption: A schematic summarizing the results and illustrating potential mechanisms underlying effects of glucose deprivation on O-GlcNAc and ER stress and how they might be regulated by NAD+ and its metabolites: 1) In response to glucose deprivation there is a decrease in HBP flux, which is supported by the observation that glucosamine, which is metabolized to UDP-GlcNAc via the HBP, attenuates the responses to glucose deprivation. 2) While the downstream effector of the decreased HBP flux has yet to be identified, a likely candidate would the loss of O-GlcNAc from specific site(s) on a protein(s) subsequently triggering a release of Ca2+ from the ER/SR. This is supported by observations that interventions that decrease ER/SR Ca2+ levels attenuate the responses to glucose deprivation. 3) Inhibition of TRPM2 or loss of TRPM2 blocked the glucose deprivation responses, suggesting that its activation via glucose deprivation resulted in an influx of extracellular Ca2+. In addition, ER/SR Ca2+ release has been shown to be sufficient to activate TRPM2 channels. This is supported by earlier observations that extracellular Ca2+ was required for the glucose deprivation induced increase in O-GlcNAc () and that inhibition of downstream Ca2+signaling pathways blunted the increase in ER stress and O-GlcNAc in response to glucose deprivation. In addition, SKF96365 a SOCE inhibitor, which also attenuates the response to glucose deprivation, is reported to inhibit members of the transient receptor potential family including TRPM2 channels (). 4) The TRPM2 mediated influx of Ca2+ activates Ca2+/CaM-dependent pathway, which potentially via activation of calcineurin leads to increased ER stress and O-GlcNAc levels. This is supported by the observation that KN93 a CaMKII and Ca2+/CaM inhibitor and CN585, a calcineurin inhibitor, attenuated the responses to glucose deprivation. The links between Ca2+/CaM and the increase in ER stress and O-GlcNAc following glucose deprivation are currently not known, although calcineurin has been associated with activation of ER stress (). 5) The NAD+ metabolites, cADPR and ADPR, are known to activate the RyR releasing ER/SR Ca2+ and caffeine a RyR agonist all attenuate the cellular responses to glucose deprivation. The SERCA inhibitors thapsigargin (Thg) and CPA, which decrease ER/SR Ca2+ levels also blunt the response to glucose deprivation.
